mechanism of acetaminophen activity and toxicity

Organism: Homo sapiens
Source: BioCarta (as imported by the Pathway Interaction Database) acetaminophenpathway

Outcomes:
- platelet activation: activated by: prostaglandin
- prostaglandin biosynthetic process: negative regulators: acetaminophen
- prostaglandin biosynthetic process: activated by: COX2
- prostaglandin biosynthetic process: activated by: COX3
- fever: activated by: prostaglandin
- inflammatory response: activated by: prostaglandin

Steps (the source gives no order; links and order are inferred where one step's product is used by another):

Step 1. Complex assembly
Reaction: acetaminophen + CAR (NR1I3) [nucleus] => acetaminophen/CAR [nucleus]
Where:
  acetaminophen/CAR = complex of CAR (NR1I3), acetaminophen
Leads to: step 2, step 4, step 6

Step 2. Gene expression
Product: CYP2E1
Activated by: acetaminophen/CAR [nucleus]
Leads to: step 3

Step 3.
Reaction: acetaminophen => NAPQI
Catalysed by: CYP2E1

Step 4. Gene expression
Product: CYP1A2
Activated by: acetaminophen/CAR [nucleus]
Leads to: step 5

Step 5.
Reaction: acetaminophen => NAPQI
Catalysed by: CYP1A2

Step 6. Gene expression
Product: CYP3A (1574)
Activated by: acetaminophen/CAR [nucleus]
Leads to: step 7

Step 7.
Reaction: acetaminophen => NAPQI
Catalysed by: CYP3A (1574)

Step 8.
Reaction: arachidonic acid => prostaglandin
Catalysed by: prostaglandin g/h synthase (PTGS1)
Negative regulators: acetaminophen
Leads to: fever, platelet activation, inflammatory response

Participating genes (7): 1574, COX2, COX3, CYP1A2, CYP2E1, NR1I3, PTGS1